IGF2BP2 (insulin-like growth factor 2 mRNA binding protein 2)
Signalling relations curated in SPIKE. Organism: Homo sapiens.

- Interacts with: HNRNPD (Y2H) [PMID 17145710]; CNBP (Y2H) [PMID 17145710]; GSTK1 (Y2H) [PMID 17145710]; PUF60 (IP) [PMID 17353931]